MNXR171077: reaction in the MetaNetX namespace

Reaction: L-tyrosyl-[protein] + ADP-beta-D-ribose = O-(ADP-D-ribosyl)-L-tyrosyl-[protein] + H2O
Not balanced or not checked.

The same reaction in each source database:
- Rhea 58260: O-(ADP-D-ribosyl)-L-tyrosyl-[protein] + H2O = L-tyrosyl-[protein] + ADP-D-ribose
